Diethylnitrosamine
Rattus, Comparative Toxicogenomics Database, MeSH D004052

Diethylnitrosamine results in decreased expression of mRNA:
- GABRB1, GAD2, NPR1, NR2C2, PSMB3, TYMS (PMID 12807726)

Diethylnitrosamine results in increased expression of mRNA:
- ADH1, AKT2, ANXA5, IL4R, JUP (PMID 12807726)
